MNXR172698: L-iditol 2-dehydrogenase

Reaction: NADH (MNXM10) + Unknown (MNXM1104963) = (R)-1,2,4-Butanetriol (MNXM1100103) + NAD(+) (MNXM8)
Not balanced or not checked.
Compounds:
- NADH (MNXM10; chebi:57945), C21H27N7O14P2, charge -2, SMILES NC(=O)C1=CN([C@@H]2O[C@H](COP(=O)([O-])OP(=O)([O-])OC[C@H]3O[C@@H](N4C=NC5=C4N=CN=C5N)[C@H](O)[C@@H]3O)[C@@H](O)[C@H]2O)C=CC1
- Unknown (MNXM1104963; sabiorkM:7)
- (R)-1,2,4-Butanetriol (MNXM1100103; sabiorkM:30838)
- NAD(+) (MNXM8; chebi:57540), C21H26N7O14P2, charge -1, SMILES NC(=O)C1=CC=C[N+]([C@@H]2O[C@H](COP(=O)([O-])OP(=O)([O-])OC[C@H]3O[C@@H](N4C=NC5=C4N=CN=C5N)[C@H](O)[C@@H]3O)[C@@H](O)[C@H]2O)=C1
EC numbers: 1.1.1.14 (L-iditol 2-dehydrogenase)

The same reaction in each source database:
- SABIO-RK 14891: NAD+ + (R)-1,2,4-Butanetriol = Unknown + NADH + H+
